Relations of Homo sapiens KCNJ12 in HumanCyc, through Pathway Commons
The pairs below are inferred automatically from reactions and complexes. Any citations are for those, not for the pair itself.

KCNJ12 catalyses a step that follows the step catalysed by SLC24A1.
KCNJ12 catalyses a step that precedes the step catalysed by SLC24A1.
KCNJ12 controls transport of the chemical potassium(1+) [PMID 9023774, 9230439, 9452476, 9831708, 10025409, 10219239 and 51 more].